Organism: Neisseria meningitidis MC58
EC: 2.7.6.1
Specific function: Involved in the biosynthesis of the central metabolite phospho-alpha-D-ribosyl-1-pyrophosphate (PRPP) via the transfer of pyrophosphoryl group from ATP to 1-hydroxyl of ribose-5-phosphate (Rib-5-P).
Domains: Pribosyl_synth (PF14572), Pribosyltran_N (PF13793)

Pathways
5-phospho-alpha-D-ribose 1-diphosphate biosynthesis; Biosynthesis of amino acids (map01230); Biosynthesis of secondary metabolites (map01110); Carbon metabolism (map01200); Microbial metabolism in diverse environments (map01120); Pentose phosphate pathway (map00030); Purine metabolism (map00230)

Associated metabolites
ribose-5-phosphate

Gene Ontology
Biological process: purine nucleotide biosynthetic process; nucleoside metabolic process; 5-phosphoribose 1-diphosphate biosynthetic process; ribonucleoside monophosphate biosynthetic process
Cellular component: cytoplasm; ribose phosphate diphosphokinase complex
Molecular function: magnesium ion binding; ATP binding; kinase activity; ribose phosphate diphosphokinase activity

References
PMID 10710307, PMID 16645985

Protein: Ribose-phosphate pyrophosphokinase (gene PRS, UniProt P65235, HMDBP14167); also called RPPK, 5-phospho-D-ribosyl alpha-1-diphosphate, Phosphoribosyl diphosphate synthase, Phosphoribosyl pyrophosphate synthase, P-Rib-PP synthase, PRPP synthase, PRPPase